MNXR180604: degradation of starch300 by phosphorylase, amylase, dextrinase, maltase (chloroplast), 1:5 glc:g1p (dark-dep rxn)

Reaction: 50 D-glucose + 250 alpha-D-glucose 1-phosphate = Starch n=300 repeat units (80 repeat units amylose, 220 repeat units amylopectin, corresponds to maize starch) + 250 phosphate + 48 H2O
Not balanced or not checked.

The same reaction in each source database:
- ModelSEED rxn34269 (degradation of starch300 by phosphorylase, amylase, dextrinase, maltase (chloroplast), 1:5 glc:g1p (dark-dep rxn); R_STARCH300DEGR2; degradation of starch300 by phosphorylase, amylase, dextrinase, maltase, 1:5 glc:g1p (dark-dep rxn)): 48 H2O + 250 Phosphate + starch n=300 repeat units (80 repeat units amylose, 220 repeat units amylopectin, corresponds to maize starch) = 50 D-Glucose + 250 Glucose-1-phosphate
